# PAPSS2
Organism: Homo sapiens

Complexes listed under this subunit:
- PAPSS2 x4 [PDB; PDB:7fha, PDB:2ax4, PDB:8i1n, PDB:7fh3, PDB:8i1o]